Curated chemical-gene interactions, Comparative Toxicogenomics Database (part 2 of 21)
Organism: Mus musculus

- Nxf7, Oat, Olr1, Osbpl6, Pak6, Palm3, Paqr7, Pde3a, Pdlim4, Pdpn, Pdzk1, Peg10, Pfkfb4, Phlda1, Phldb3, Pklr, Pla2g12b, Plbd1, Plekhg6, Plekhh3, Pls1, Ppm1h, Prdm6, Prlr, Prxl2a, Pth1r, Rab11fip5, Rab30, Rap1gap2, Rassf6, Rdh10, Reep6, Rhobtb1, Rnf157, Rusc1, S100a1, Scarf2, Scnn1a, Sec14l2, Sel1l3, Sema6a, Sgce, Sgk3, Sgpp2, Sh3bp5, Mnmip1, Shisal2a, Slc13a4, Slc16a13, Slc22a23, Slc23a1, Slc25a10, Slc25a22, Slc26a2, Slc26a6, Slc38a6, Slc39a5, Slc39a8, Slc44a3, Slc44a4, Slc46a3, Slc4a11, Slc5a5, Slc66a1, Slc6a9, Slc7a8, Slc7a9, Smad9, Smoc1, Smpdl3a, Soat2, Spin2c, Spink1, Srgap1, Srxn1, Tac2, Tango2, Tbx3os1, Tcl1b2, Tcn2, Tdrd7, Tgfbr3, Thpo, Ticam1, Timd2, Tle2, Slc38a12, Tmem130, Tmem144, Tmem150a, Tmprss2, Tnfaip3, Tnfsf12, Tox3, Trnp1, Trpm6, Tshz1, Tspan12, Tuft1, Ube2ql1, Unc5cl, Vil1, Vstm2l, Vwce, Wdr81, Wnk2 (PMID 34585602)
- Abca6, Abcb11, Abcc9, Acsm1, Adam33, Adamts3, Adamts6, Agxt, Ahsg, Ak5, Akr1c20, Akr1c6, Akr1d1, Alb, Aldh8a1, Ambp, Amdhd1, Angptl3, Ano2, Apcs, Apoa2, Apoa5, Apoc1, Apoc4, Apof, Apoh, Apom, Arhgap22, Asxl3, Azgp1, Bmp8b, Bvht, C4bp, C8a, Cacna1d, Ca9, Carmn, Cbs, Ccdc180, Ccl21a, Cdh4, Ces1c, Cfhr1, Chl1, Clec4f, Cobl, Col6a5, Col8a1, Colec10, Cpb2, Cps1, Crb2, Cyp2a12, Cyp2a22, Cyp2c29, Cyp2c37, Cyp2c50, Cyp2c70, Cyp2d10, Cyp2d26, Cyp2e1, Cyp3a11, Cyp3a16, Cyp3a25, Cyp3a44, Cyp4a10, Cyp4a14, Cyp4a31, Dclk1, Dmgdh, Dpys, Ephb1, F10, F11, F12, F13b, F2, F9, Fabp1, Ripor3, Fbp1, Fcna, Fga, Fgb, Fgg, Fndc1, Frrs1l, Ftcd, Gc, Glt1d1, Gpr137b-ps, Hao1, Hgd, Hgfac, Hmcn1, Hp, Hpd, Hpx, Hrg, Hsd17b13, Hsd17b6, Igfals, Igfbp1, Il2rb, Il31ra, Iqsec3, Itih1, Itih2, Itih3, Itih4, Kcna1, Kcnt2, Kng1, Kng2, Ksr2, Lipc, Lyve1, Map3k13, Mat1a, Mbl2, Mir143, Mmrn1, Mst1, Muc2, Myo1h, Ngp, Nipal4, Nlrp6, Nsg2, Ntrk3, Otc, Pamr1, Papln, Parp3, Piezo2, Plb1, Plscr2, Plxna2, Pon1, Pramel29, Proc, Prodh2, Prox1, Pzp2, Rdh7, Rgs9, Rtp3, Rxfp2, Ryr2, Ryr3 (PMID 30245210)
- Serpina10, Serpina1a, Serpina1b, Serpina1c, Serpina1d, Serpina1e, Serpina3m, Serpina6, Serpinc1, Serpind1, Serpinf2, Slc17a2, Slc17a3, Slc38a3, Slco1b2, Sntb1, Sorbs1, Sost, Spp2, Stra6l, Sult2a2, Sult2a8, Syt15, Tat, Tead4, Tenm2, Tmem63c, Tmt1b, Trf, Trim9, Ttr, Ugt2b1, Ugt2b34, Ugt2b36, Ugt2b5, Unc5a, Uox, Uroc1, Vipr2, Vtn, Wdfy4, Wscd2 (PMID 30245210)
- Actr3b, Adora1, Adra1a, Aff1, Agmo, Amd1, Amd2, Ankrd37, Aqp7, Arhgap20, Arhgap20os, Arhgap8, Art3, Astn2, Atosa, Atp10d, Atp5pb, Bmper, Btnl9, Calcrl, Ccbe1, Cd36, Cdc123, Cdc37l1, Cdh19, Ces2f, Cfh, Cfhr2, Chchd1, Chrm2, Clk1, Clmn, Cngb3, Commd3, Coq10b, Cox7a1, Cped1, Cpn2, Cxadr, Cxcl14, Cyp1b1, Dcn, Ddx3x, Dgat2, Dnttip2, Eif2s3x, Ell2, Etfbkmt, Fam81a, Fbn2, Fbp2, Fgf10, Fggy, Fkbp5, Flvcr2, Fmo2, Foxo3, Frzb, Galnt17, Gin1, Glo1, Gnl3, Gnpnat1, Gpcpd1, Gpm6b, Grk5, Grm1, Gtpbp10, Hebp2, Hecw2, Hif3a, Homer1, Hook1, Htra4, Jph1, Kctd7, Kdm6a, Klf10, Krt10, Krt222, Lactb2, Lamb1, Lgi1, Lnpep, Lpar1, Lpar6, Lratd2, Lrrc15, Lrtm1, Lyrm2, Mal, Map1a, Mark1, Mbd1, Mcur1, Mex3b, Mmut, Msrb2, Mstn, Mttp, Mylk4, Myo5a, Myo5c, Myom2, Myrip, Nr1d2, Nrxn1, Nsmce1, Osmr, Otud3, P2ry1, Pah, Pdpr, Peg3, Peli3, Pigk, Pik3r1, Plcb4, Plin4, Plod2, Ppih, Ppip5k2, Ppl, Ppp1r3a, Prrg1, Ptgds, Ptp4a1, Ptpn3, Pus7, Rasal2, Rex2, Rimkla, Rmnd1, Rnase4, Rpl17, Rpl32, Rpl9, Rps15a, Rps15a-ps4, Rps15a-ps6, Rps27, Rps27rt, Rslcan18, Rsrp1, S100a4, Scn4b, Scn7a, Scrn3, Sema3a, Serpine2 (PMID 25594700)
- Sfr1, Shroom2, Slc16a12, Slc36a2, Slc9a4, Slf1, Slit2, Smarca1, Sorcs2, Sppl2a, Srpk2, Ssr3, Stard13, Svep1, Swt1, Tecrl, Tef, Tfam, Thbs2, Thbs4, Timp3, Tmem245, Tmod4, Tmx1, Uba3, Ucp1, Ush1c, Usp54, Utp14a, Vwa3a, Zbtb16, Zfand1, Zfp367, Zfp606, Zfp808, Zfp932 (PMID 25594700)
- Abcg1, Acsm5, Acvr1c, Adam23, Aldh1a7, Ankef1, Arhgap15, Arhgap4, Arxes2, Atp8b4, B3gnt5, Bcl11a, Bcl11b, Btk, Ca5b, Card11, Ccl22, Cd180, Cd1d1, Cd3g, Cd4, Cd52, Cd53, Cd6, Cd72, Cd84, Cd8a, Cdo1, Cers6, Chst1, Clec10a, Cr2, Csf1r, Ctcflos, Ctse, Ctss, Cxcr4, Cyp4v3, Dennd1c, Dnah8, Dock2, Dock8, Dsc3, Epsti1, Faah, Fcho1, Fgd3, Fgr, Flt3, Fyb1, Galnt6, Gimap3, Glb1l2, Glycam1, Gpr132, Gpr171, Gpr174, Grap2, H2-D1, H2-Ea, H2-K1, H2-M2, H2-T10, Haao, Ifi214, Ighd, Igkc, Iglc2, Iglv3, Ikbke, Il10ra, Il21r, Il22ra2, Il27ra, Il7r, Inpp5d, Ipcef1, Irag2, Itk, Kbtbd11, Kcnj15, Kif21b, Kynu, Lair1, Lars2, Lat, Lax1, Lcp1, Lcp2, Lgals12, Ly9, Marchf1, Mndal, Mpeg1, Mrap, Ms4a4b, Ms4a4c, Ms4a6b, Mx1, Mycl, Myf6, Naip5, Nckap1l, Nlrc5, Nnat, Nrros, Or2m12, Otulinl, P2ry13, Pax3, Pde3b, Pglyrp2, Pik3ap1, Pik3cg, Pik3r5, Pirb, Plcb2, Plxnc1, Prkar2b, Psd4, Ralgps2, Rasal3, Rasgrp1, Rassf5, Rgs14, Rhoh, Rn18s, Rnasel, Rpl3-ps1, Rpl7a, Samsn1, Sash3, Sbk3, Selplg, Serpina3c, Shisa5, Siglec1, Siglech, Skap1, Sla, Slamf6, Slc16a7, Slc1a3, Slc7a10, Slfn1, Slfn2, Slfn8, Snord17, Spn, Susd1 (PMID 38701888)
- Tap1, Tcf7, Tent5a, Tespa1, Tmem176b, Tmsb10, Tnfaip8, Top2a, Trat1, Trbc2, Treml2, Trim30a, Trim30b, Ubash3a, Ugt1a6b, Vav1, Vcam1, Vmn2r96, Vnn1, Zc3h12d (PMID 38701888)
- Abca8a, Adamts4, Adarb2, Aff2, Aldh5a1, Alg10, Ap4e1, Apaf1, Arfgef3, Arhgef28, Asb18, Ash1l, Asxl2, Atad5, Atm, Atp2b3, Atxn1l, Bltp1, Bmpr2, Btf3-ps1, Cacng5, Cbfa2t2-ps1, Cblb, Cdh12, Cdhr1, Cdk14, Chrm5, Cntnap5c, Col25a1, Crtam, Csmd1, Cwf19l2, Dapk1, Dchs2, Dgkg, Dgkh, Dicer1, Dock4, Dop1a, Dsp, Eif3s6-ps2, Entpd4b, Epha6, Fam169a, Fat4, Fgf14, Flrt3, Gabrb1, Garem1, Ghsr, Gldn, Gng2, Gpr22, Gpr63, Gpr68, Grid2, Grm5, Gucy1a2, Gucy2f, Haus2, Hcn1, Hells, Hgf, Hmgb1-ps7, Htr2c, Il1rapl1, Itpr2, Jmjd4, Kcnd3, Kcnh5, Kcnj16, Kctd16, Klhl32, Kmt2e, Lcorl, Lingo2, Lonrf3, Lrat, Lrp1b, Lyst, Maml2, Mcmdc2, Mmp16, Mroh5, Mrs2, Nbea, Ncoa4-ps, Ndst1, Nek10, Neto1, Nexmif, Nhsl2, Nkain3, Nlgn1, Notch2, Npat, Nrip1, Onecut2, P2rx6, Paqr3, Pcdhga11, Pcdhga12, Pcdhga5, Pcdhgb2, Pcdhgb5, Pcdhgb8, Pcm1, Pde10a, Pde11a, Pdgfra, Pign, Pik3c2a, Pirt, Plagl1, Pm20d2, Ppm1e, Ppp1r9a, Prepl, Ptchd4, Ptprj, Rab11fip2, Rest, Rev1, Rev3l, Rgs17, Rlf, Rps6ka5, Sbf2, Shisa6, Shtn1, Slc24a2, Slc44a5, Snhg14, Spata13, Sphkap, St18, St8sia1, Syn3, Syt14, Tbc1d4, Tcp11l1, Tead1, Tfdp2, Tlr3, Tnr, Traf6, mt-Tc, mt-Te, Trpc4, Trpm3 (PMID 35598803)
- Tspan18, Tut4, Ulk4, Unc5d, Usp24, Usp34, Uvssa, Vrk1, Xpo4, Xrn1, Zbtb20, Zbtb33, Zc3h6, Zfhx4, Zfp26, Zfp292, Zfp65, Zfp799, Zkscan1 (PMID 35598803)
- Aars1, Asb5, Bcl2a1b, Bcl2a1d, Bola2, Calhm6, Ces1g, Chchd7, Chrac1, Clcn6, Cmc4, Commd2, Commd6, Cox20, mt-Co3, Cst8, Ctxn3, Defb11, Dhrs13, Dnajc15, Dynlt1b, Eaf2, Erc1, Erln, Etaa1os, Fau, Galnt14, Gpx4-ps2, Gtf2a2, Gtf2h4, Gulo, Hamp2, Hcfc2, Hmgb2, Hmgn2, Hotairm1, Hoxb5os, Il15ra, Kbtbd3, Lpo, Lsm5, Lyrm1, Mcts1, Med21, Mff, Mir5113, Mir568, Mir7646, Mir8097, Mpc1, Mrpl12, Mrpl33, mt-Nd1, Ndufb1, Nme3, Npm3, Nudt22, Nudt8, Pagr1a, Paxx, Pet100, Pigbos1, Polr2k, Prune1, Pvalb, Rnf121, Rpl12, Rpl15-ps3, Rpl17-ps10, Rpl22, Rpl34, Rpl35, Rpl35rt, Rpl36, Rpl36a, Rpl36a-ps1, Rpl9-ps4, Rplp1, Rps12, Rps16, Rps18-ps6, Rps24, Rps25, Rps6-ps1, Rps7-ps3, Rrp36, S100a8, Sec61g, Serf1, Sirpb1b, Smpx, Snhg3, Snhg6, Speer4c1, Speer4e2, Spef1, Sult1b1, Sult2a3, Susd3, Sycn, Tasl, Tm2d1, Tmem74b, Tnnt1, Trappc2b, Tsacc, U2af1l4, Uqcrh, Xcl1, Zfp938 (PMID 38074096)
- Aacs, Acaca, Acacb, Acly, Acyp2, Adam17, Agtrap, Aldob, Apex1, Atp2b2, Casp3, Ccdc69, Ccdc77, Cdkn2b, Cep192, Chd1l, Chrna4, Cs, Dennd10, Derl2, Dhx29, Eea1, Eif3c, Eif4g2, Elovl5, Elovl6, Etl4, Ext1, Fasn, Fgfr1op2, Frmd8, G6pc1, Gale, Gas2l3, Gca, Gck, Gngt1, Got1, Gpam, H1f5, Hes6, Hmgcr, Hus1, Ifih1, Insc, Insig1, Ipo13, Itpr1, Kctd9, Lemd3, Lims1, Lpin1, Lrrc28, Lss, Maco1, Mblac2, Mbnl2, Mvd, Mybbp1a, Myo10, Myo1e, Nabp1, Nans, Nfe2, Nsdhl, Osbpl8, Ostc, Pck1, Pcyt1a, Pde4b, Pdgfa, Pdhb, Per2, Pi4k2a, Pkhd1, Pnpla3, Pnpla5, Polr3g, Ppard, Rab23, Ralgps1, Rdh11, Reck, Rpia, Sc5d, Scd1, Slc25a44, Slc27a1, Slc27a5, Slc2a2, Sqle, Srebf1, Stard4, Syncrip, Thrsp, Tlcd1, Tmx2, Ttc23, Ttll12, Tuba1c, Tuba3a, Tuba4a, Tuba-rs1, Ugt1a1, Vcp, Vps53, Zbtb32, Zfand2a (PMID 21932408)
- Ahcyl1, Atp6v1a, Azi2, Bag4, Btaf1, Bub1, Cask, Cast, Ccdc191, Cdc5l, Cdc7, Cep55, Chn1, Cop1, Copb1, Cpne3, Csnk1g3, Ddx10, Ddx42, Desi2, Dnajc21, Dnm1l, Dpy19l1, Ect2, Efr3a, Eif4enif1, Epc1, Esco2, Esf1, Evi5, Fbxo38, Fignl1, G3bp2, Golga5, Golph3, Gpbp1, Gzf1, Haus6, Heca, Herc4, Hmgb1, Hmmr, Htatsf1, Iws1, Kif23, Kif4, Kpna3, Lin28b, Matr3, Mtmr2, Mtmr7, Nars1, Orc2, Oxr1, Pafah1b2, Palb2, Pals1, Paxbp1, Plekha1, Pnisr, Pold3, Ppil4, Ppp4r3a, Prpf8, Rabep1, Rad51ap1, Rad54b, Rbbp8, Rbm39, Rbm5, Rbm6, Rdx, Rfwd3, Rnf17, Rock1, Rsrc1, Setd3, Sf3b3, Sirt1, Smc3, Smc4, Smc6, Spice1, Srsf10, Stk17b, Taf4b, Tmem87b, Tpx2, Ttc4, U2surp, Ubxn7, Ufl1, Usp7, Uvrag, Vps35, Vps4b, Zc3h15, Zcchc7, Zfp729b, Zfr (PMID 40036665)
- Acsl5, Actg1, Ahnak2, Aldh2, Ank, Apcdd1, Arl8a, Atosb, Atp6v0d2, Atp6v1c1, Camk2n2, Cd200, Cdh13, Chst11, Eda2r, Epha7, Eps8, Etv1, Evi2a, Frmd4a, Frrs1, Ftl2-ps, Gas7, Gask1b, Gja1, Gpd2, Gprc5b, Hmga1b, Hmga2, Hvcn1, Ifit3b, Irgm1, L3mbtl3, Laptm4b, Ldhb, Lrrc4b, Man2a2, Megf10, Mfap3l, Mmp14, Naglu, Ncald, Nceh1, Ndufa8, Nptxr, Or4f61, Pard6g, Pcdh17, Pcdhgc3, Pid1, Plp1, Pml, Ppargc1a, Psrc1, Ptgr3, Rab7, Rab7-ps1, Rgmb, Rn7s2, Rpl3-ps2, Rtl8a, Scrn1, Septin9, Sh3pxd2b, Sh3rf3, Slc48a1, Slc6a8, Slc7a11, Slc8a3, Sord, Srm, Sspn, St6gal1, St6galnac4, Sulf2, Tap2, Tmem63b, Trps1, Uap1l1, Unc5c, Zfp365 (PMID 35479511)
- Adamts16, Akap8l, Ankrd24, Atxn2l, Carmil3, Celsr3, Col11a1, Col24a1, Col4a2, Fam193b, Gigyf1, Igsf9, Igsf9b, Leng8, Lime1, Lrrc45, Malat1, Mapk11, Meg3, Miat, Mirg, Nbeal2, Neat1, Nktr, Pan2, Plekhg4, Plekhn1, Plxna3, Ptpru, Rgs11, Rps6kb2, Sema4g, Shank1, Sim1, Slc2a4rg-ps, Slc39a2, Snhg11, Srrm2, Ssh3, Tspoap1, Vwa5b2 (PMID 29165653)
- Asf1b, Capstert, Cyld, Dmc1, Dmrtc1c1, Dmrtc2, Dnajc5g, Dock3, Eln, Fhl4, Fmr1nb, Gpat2, H2ac1, H2bc1, Hsf2bp, Luzp4, Ly6d, M1ap, Mageb4, Msh4, Mybl1, Ott, Penk, Rnls, Scaper, Slc22a21, Stom, Strip2, Sycp2, Syn2, Terb1, Tesmin, Tex12, Wfdc6a, Xlr4b, Xlr4c, Zcwpw1, Zcwpw2 (PMID 20739668)
- Acot3, Adar, Ahcyl, Ankrd28, Brap, Chm, Coa8, Cuta, Dll4, Eml4, Sack1g, Ggps1, Il2rg, Klhdc4, Malt1, Man2a1, Mettl21a, Mmp12, Nadk2, Nsun3, Ramp2, Rnf167, Rtn4rl1, Slc12a8, Smchd1, Sp3, Spdya, Vps13b, Zfp280c, Zfp280d (PMID 37894381)
- Acat2, Bhlhe40, Bin1, Chac1, Cnot7, Cyp51, Dctn2, Ddit4, Dhcr7, Dusp1, Fads2, Fdft1, Fdps, Fosb, Fxyd6, Gatad2a, Herpud1, Hmgcs1, Hprt1, Mpi, Msmo1, Ndfip1, Obox2, Pck2, Tmem51, Trib3, Zim1 (PMID 25270620)
- C1qc, C3, Cenpp, Dcun1d4, Eno2, Gnpda2, Gpx3, Gramd4, Ikbip, Msln, Or2ag2, Prpf40a, Rmdn2, Sall4, Sdcbp, Serpina3n, Serping1, Slit1, Smoc2, Ssxb2, Tmem50a, Tmx3, Txndc9 (PMID 23798566)
- Akirin1, Btbd10, C2cd2l, Cdc42se1, Chst8, Crispld2, Dennd2a, Eif2s2, Etf1, Map2k1, Nup50, Pde12, Ppp1r15b, Ppp4r1, Prrx2, Mak16, Rrp1b, Slc7a6, Synpo, Tmem183a, Ube2f, Utp6 (PMID 25575267)
- Blvrb, Cbx5, Cflar, Erh, Gast, Ghrh, Grin2b, Hoxa2, Lamtor3, Ncoa4, Pdha1, Plg, Prss57, Qtrt1, Serpinb9c, Smpd1, Spdef, Tff2, Tfpi, Vsig2 (PMID 22687993)
- Capn13, Ckm, Cldn10, Fam180a, Fzd2, Hbb, Hoxc10, Hoxc6, Hoxc8, Hoxc9, Hoxd1, Hoxd3, Hoxd9, Klf9, Myh2, Myh8, Myl1, Sln, Wnt2, Wnt5a (PMID 24465770)
- Bhlhe22, Capn11, Coch, Cplx1, Cyp26b1, Hrk, L3mbtl1, Neurod2, Neurod6, Nr2f1, Otp, Prdm8, Satb2, Shox2, Slc30a3, Stx1a, Sv2b, Tcf7l2, Tmem215 (PMID 32365465)
- Aurkb, Axin1, Ccn1, Ccnb2, Cdk1, Cdkn1a, Dhcr24, Errfi1, Gadd45g, Gna12, Inhbb, Mad2l1, Mvp, Per1, Ppp2r2c, Stat5a, Ube2c, Wnt4 (PMID 20826375)
- Abhd2, Angptl2, Aoc3, Col5a3, Ece1, Fat1, Gpc1, Ivl, Lamb2, Lingo1, Mdga1, Megf8, Pkd1, Ptprs, Robo1, Rusc2 (PMID 32370801)
- Cd163, Colgalt2, Cxcl2, Dctn4, Dnah14, Dnajb4, Dzip3, H2bc18, Niban1, Nudt12, Pik3c2b, Rbm22, Siglece, Slc2a5, Tmem63a, Xlr3b (PMID 39742910)
- Abcc8, Ggta1, Hnf1a, Kcnj11, Ogdh, Rab40b, Rprm, Rragb, Sh3bgr, Spr, Tctn1, Trmt5, Ucp2, Wdr74, Zfhx2os (PMID 29161229)
- Cdk6, Chek1, Chek2, Fen1, Lig4, Nhej1, Nox1, Nox4, Trp53, Xrcc1, Xrcc6 (PMID 36633214)
- Mir10a, Mir10b, Mir125a, Mir182, Mir183, Mir495, Mir615, Mir6901, Mir7039, Mir7071, Mir96 (PMID 36656826)
- Acadm, Adam22, Dchs1, Irx1, Isoc1, Ldb2, Ptn, Ptx3, Tmem164, Trp53inp1 (PMID 37105096)
- Atf3, Atf4, Cdk7, Ddit3, Gna13, Hspa5, Nos2, Plcg1, Sqstm1 (PMID 12233820)
- Ar, Atp6v1e2, Bbs4, Cyp17a1, Cyp7a1, Jrk, Klhl18, Pex2 (PMID 17706920)
- Birc5, Ccnb1, Idi1, Mt1, Mt2, Pdx1, Procr, Spa17 (PMID 27623287)
- Cd247, Cd28, Cd3d, Cd3e, Icos, Lck, Psmd9, Ptprc (PMID 35752395)
- Esco1, Kat2b, Kdm5b, Kmt5a, Prmt7, Setd1a, Timp1, Timp2 (PMID 30303745)
- Atg12, Atg7, Becn1, Fshr, Gpx1, Hsd17b1, Sod1 (PMID 26746108)
- SPRR2A, Sprr2b, Sprr2c-ps, Sprr2d, Sprr2e, Sprr2f, Sprr2g (PMID 20438831)
- Abl1, Birc2, Flnb, Hcar1, Ldlr, Syvn1 (PMID 23704952)
- Cyp11a1, Fos, Hsd3b1, Jun, Nr4a1, Star (PMID 12021184)
- Dazl, Ddx4, Esrrb, Nanog, Prdm14, Zfp42 (PMID 31288075)
- Abcg2, Adh1, Aox1, Cyp1a2, Fgf21 (PMID 30790712)
- Actb, Cfl1, Limk1, Pfn1, Rhoa (PMID 39527977)
- Adgre1, Ccl2, Fas, Il1b, Itgax (PMID 27145005)
- Bak1, Casp6, Pcyt2, Pemt, Sphk2 (PMID 31453682)
- Cpt1a, Cpt2, Crot, Lcat, Slc25a20 (PMID 36432690)
- Egln1, Lonp1, Msrb1, Mtr, Txn2 (PMID 36315628)
- Fgf1, Fgf18, Fgf7, Fgf9, Muc1 (PMID 27022677)
- Hes1, L1cam, Neurod4, Neurog2, Thra (PMID 16902998)
- Kcnab2, Kcnc4, Kcnip2, Kcnj4, Kcnq2 (PMID 31250031)
- Acss2, Cyp21a1, Rgs16, Sort1 (PMID 28476547)
- Agrp, Bmal1, Npy, Nr1d1 (PMID 30500912)
- Atg5, Ccl5, Havcr1, Map1lc3a (PMID 34281243)
- Bad, Bcl2l1, Cat, Gsr (PMID 26049153)
- Camk2b, Nek7, Smarca2, Zfp950 (PMID 37611474)
- Cd68, Il6, Itgam, Tnf (PMID 25047101)
- Cx3cl1, Cx3cr1, Fcgr3, Mrc1 (PMID 29248573)
- H1f7, H2al2a, H3c10, H3f3a (PMID 36347119)
- Il12b, Il17a, Nefh, Nefl (PMID 31574244)
- Nfkb1, Nfkbia, Pcsk2, Pomc (PMID 30149043)
- Acsl3, Fads1, Gps2 (PMID 37755785)
- Adipoq, Cebpa, Map2k3 (PMID 26996129)
- Agt, Camk2a, Nos3 (PMID 25103225)
- Angpt4, Angptl4, Pdk4 (PMID 35341816)
- Areg, Igf2r, Nrg1 (PMID 32353937)
- Calb2, Drd2, Kl (PMID 32926169)
- Ccl12, Ccl7, Ccr2 (PMID 32144343)
- Cebpb, Lep, Pparg (PMID 18359623)
- Cyp19a1, Esrrg, Nr5a1 (PMID 21123812)
- Cyp27b1, F11r, Ocln (PMID 22435627)
- Des, Gata4, Sox17 (PMID 24090592)
- Fshb, Gnrh1, Kiss1 (PMID 21182934)
- Igf2, Kcnq1ot1, Snrpn (PMID 23593014)
- Maoa, Slc6a4, Tph2 (PMID 23567477)
- Ace, Qrfp (PMID 37392660)
- Ache, Ngf (PMID 34655688)
- Acox1, Srebf2 (PMID 27502578)
- Acsl4, mt-Co2 (PMID 36153926)
- Ahrr, Arnt (PMID 16284450)
- Aif1, Gfap (PMID 24824810)
- Atf6, Foxo1 (PMID 32575098)
- Cacna1g, Cacna1h (PMID 25958630)
- Casp7, Casp9 (PMID 31201698)
- Ccnd1, Ccne1 (PMID 31011801)
- Cnr1, Dagla (PMID 33256105)
- Creb3, Prl8a2 (PMID 33930482)
- Cycs, Kmt2b (PMID 29741722)
- Dnmt3a, Slc1a1 (PMID 21980460)
- Dnmt3b, Mecp2 (PMID 23535407)
- Esr2, Med1 (PMID 14664715)
- Fabp4, Lpl (PMID 15659569)
- Foxl2, Stra8 (PMID 22732146)
- Gclc, Nfe2l2 (PMID 28796629)
- Gstm1, Pmvk (PMID 30566610)
- Hsp90aa1, Hspa1b (PMID 12927369)
- Kcnq1, Tet2 (PMID 31649729)
- Lipe, Pnpla2 (PMID 26944108)
- Mir21a, Neurod1 (PMID 28774890)
- Myc, Odc1 (PMID 12732195)
- Myd88, Tlr2 (PMID 33485121)
- Nr1h3, Nr4a3 (PMID 14967926)
- Pou5f1, Sox2 (PMID 23719110)
- Rara, Rxra (PMID 14967906)
- Ret, Tgfbi (PMID 27312807)
- Snai1, Vim (PMID 27480627)
- Ahr (PMID 15738621)
- Apoa1 (PMID 18418863)
- Apob (PMID 28483554)
- Arg2 (PMID 39260547)
- Bax (PMID 11906184)
- Bcl2 (PMID 23928317)
- Bcl2l11 (PMID 32407858)
- Cartpt (PMID 27641926)
- CASP10 (PMID 31387175)
- Casp12 (PMID 20807545)
- Catsper3 (PMID 38922122)
- Cckar (PMID 26789235)
- Ccl1 (PMID 32012983)
- Ccl20 (PMID 37510359)
- Cdh1 (PMID 24769007)
- Cfd (PMID 25068083)
- Creb1 (PMID 35569583)
- Crh (PMID 23545179)
- Csn2 (PMID 32946892)
- Ctsd (PMID 34186417)
- Dbp (PMID 33297044)
- Dlgap1 (PMID 31188430)
- Dnmt1 (PMID 25385582)
- Drd1 (PMID 12617968)
- Egf (PMID 11011959)
- Egr1 (PMID 25461906)
- Esr1 (PMID 12505546)
- Esrra (PMID 25111128)
- Gper1 (PMID 22707478)
- Gys2 (PMID 30208560)
- Hdac2 (PMID 28496034)
- Hmox1 (PMID 32960947)
- Hoxa10 (PMID 17093138)
- Hsd17b3 (PMID 30196065)
- Ifng (PMID 26942597)
- Igf1 (PMID 10965916)
- Igf1r (PMID 37164221)
- Il10 (PMID 20553123)
- Il12a (PMID 33706241)
- Il18 (PMID 32540565)
- Il1a (PMID 28500084)
- Il4 (PMID 12709020)
- Il5 (PMID 31788436)
- Irf5 (PMID 31108126)
- Lhb (PMID 24532816)
- Lpcat3 (PMID 38882385)
- Mafa (PMID 35457000)
- Mbd2 (PMID 30892605)
- Mgst1 (PMID 28123100)
- Mir140 (PMID 37761913)
- Mki67 (PMID 22875908)
- Ncoa1 (PMID 17412439)
- Nobox (PMID 22699882)
- Nqo1 (PMID 30547568)
- Nr0b2 (PMID 30145421)
- Ntrk2 (PMID 26869994)
- Oxtr (PMID 31597243)
- Pgr (PMID 30675821)
- Plin1 (PMID 30959087)
- Plin2 (PMID 32623698)
- Ppara (PMID 31319301)
- Prkaa1 (PMID 24959901)
- Ptgs2 (PMID 30609183)
- Rorc (PMID 27693988)
- S100g (PMID 15509668)
- Sirt7 (PMID 31016965)
- Slc2a3 (PMID 24909818)
- Socs3 (PMID 27176707)
- Syp (PMID 32512148)
- Tff3 (PMID 38182912)
- Tsix (PMID 23719926)
- Vdac1 (PMID 36858637)
- Vps52 (PMID 18804091)

The compound results in decreased expression of mRNA:
- A2m, Aarsd1, Aasdh, Aatk, Abcc10, Abcc2, Abcc5, Abcg4, Abhd18, Abraxas1, Accsl, Ache, Acot12, Acsl6, Acsm3, Acss1, Actl6b, Adam11, Adam18, Adam19, Adam1a, Adam23, Adamts20, Adamts6, Adamtsl2, Adarb2, Adat1, Adcy1, Add2, Adgra1, Adgrb1, Adgrb3, Adgrv1, Agap2, Ager, Ago3, Agxt2, Ahsa2, Ajap1, Akap6, Akap8, Akap8l, Aldh1l2, Alg8, Alkbh1, Alkbh3os1, Alpk3, Amd2, Amer3, Amigo3, Amn1, Amt, Anapc15, Ank2, Ankle1, Ankrd13d, Ankrd16, Ankrd61, Ankrd63, Anks1b, Ankzf1, Aoc2, Aox1, Ap4m1, Apba1, Apc2, Aph1c, Appl2, Aqp4, Arglu1, Arhgap20, Arhgap33, Ark2c, Arl9, Arv1, Asb14, Asb4, Asnsd1, Astn1, Atad5, Atat1, Atcay, Atosa, Atp1a3, Atp2a1, Atp2b3, Atp4b, Atp6v0c, Atp6v0d2, Atp6v1g2, Atpsckmt, Atrip, Avil, Axdnd1, B3galt1, B3gat1, B3gat2, Babam2, Basp1, Baz2b, Bcan, Bcl11a, Bcl11b, Bcl2l15, Bco2, Bean1, Bend6, Bmp15, Bmp3, Bpifb4, Bpifb5, Bpifb9a, Braf, Brca2, Brd8dc, Brinp2, Brsk2, Brwd1, Bsn, Bvht, C7, Cabp1, Cabp7, Cabyr, Cacna1b, Cacna1c, Cacna1d, Cacna1e, Cacna1s, Cacnb4, Cacng2, Cacng4, Cadm2, Cadm3, Cadps, Calb2, Caln1, Camk1g, Camk2a, Camk2b, Camk4, Camkv, Ca10, Ca4, Carf, Carmil3, Catsper2, Catspere2, Catsperg1, Cbln1 (PMID 32156529)
- Cbln4, Ccdc14, Ccdc150, Ccdc159, Ccdc167, Ccdc180, Ccdc183, Ccdc184, Ccdc39, Ccdc62, Ccdc73, Cck, Ccl2, Ccl25, Ccnl1, Ccnl2, Ccnt2, Ccp110, Cd209c, Cd27, Cd28, Cd46, Cd55os, Cdc7, Cdca2, Cdh10, Cdhr5, Cdiptos, Cdk5r1, Cdk5r2, Cdk8, Cecr2, Celf4, Celf5, Celf6, Celsr3, Cenatac, Cend1, Cenpn, Cep112it, Cep152, Cep97, Cfap46, Cfap65, Cfap74, Chd5, Chl1, Chn1, Chn1os3, Chrm1, Chrna2, Chrna4, Chrnb2, Churc1, Ciart, Cipc, Clasp2, Clasrp, Clca3a1, Clcn6, Cldn20, Clec9a, Clk2, Clk4, Cmc4, Cmtm2a, Cmtm2b, Cnih2, Cnksr2, Cntn1, Cntn4, Cntn6, Cntnap5b, Cntrl, Col11a2, Col24a1, Col25a1, Col27a1, Col7a1, Col9a2, Coro2b, Coro6, Cox17, Cpa1, Cpeb2, Cpne5, Cpne6, Cramp1, Crb1, Creg2, Crmp1, Csmd1, Cspg5, Cspp1, Csrnp3, Ctnna2, Ctnnd2, Ctsk, Cwc22, Cxcl1, Cxcl5, Cxxc4, Cyp4f14, Cyp4x1, Cyp7a1, Dbhos, Dcc, Dclk2, Dclre1c, Dcx, Ddn, Ddx11, Ddx25, Ddx3y, Ddx5, Ddx55, Dedd, Defb23, Derl3, Dgkq, Dhtkd1, Diras1, Disp2, Dkkl1, Dlgap3, Dna2, Dnah17, Dnah2, Dnah3, Dnah8, Dnajc7, Dnase1l2, Dnhd1, Dnm1, Dnm3, Doc2g, Dock3, Dot1l, Dpm1, Dpp10, Dppa2, Dqx1, Drd1, Dscam, Dst, Dusp11, Dusp26, Ebf4, Edil3, Ednra (PMID 32156529)
- Eef1a2, Efcab3, Efhd1, Efr3b, Eif1ad3, Eif1ad7, Eif2s3y, Eif4ebp3, Elavl3, Elavl4, Elmod1, Elovl2, Elovl4, Elovl6, Eml5, Emx1, Enpep, Entpd1, Epha5, Ephx1, Erc2, Ercc2, Ercc6, Erdr1x, Erich5, Ermap, Ermard, Evi2a, Ewsr1, Exoc1, Fam131b, Fam135b, Fam13a, Fam161a, Fam163b, Fam193b, Fam227a, Fam228a, Fam89a, Fam98c, Far1os, Far2, Fastkd1, Fat3, Fbxl12os, Fbxo41, Fbxo48, Fdps, Fdxr, Fendrr, Fetub, Fgf14, Fgfr4, Firre, Fnbp4, Fndc9, Foxg1, Foxp2, Frmd5, Frrs1l, Fshr, Fstl5, Ftx, Fubp1, Fus, Fxyd7, Gabbr1, Gabbr2, Gabra5, Gabrb2, Gabrd, Gabre, Gabrg1, Gabrg2, Gad1, Gad2, Gal3st2, Gal3st2b, Galr2, Gap43, Garin1a, Gckr, Gcnt4, Gdap1, Gdap1l1, Gga3, Ggnbp1, Gjb6, Gjc3, Gjd2, Glcci1, Gldn, Glra2, Gnao1, Gng3, Gng4, Gpc2, Gpr12, Gpr137c, Gpr155, Gpr158, Gpr162, Gpr165, Gpr17, Gpr21, Gpr22, Gpr26, Gpr37l1, Gpr75, Gprasp1, Gprin1, Gramd1b, Greb1, Greb1l, Gria1, Gria2, Gria4, Grik2, Grin1, Grin2a, Grin2c, Grin3a, Grk1, Grk3, Grm5, Grm7, Grp, Gstm6, Gtf2a1l, Gtf3c2, H4c16, Haus5, Hc, Hcn1, Hcn3, Hcrtr1, Hecw1, Hephl1, Herc3, Hipk4, Hjurp, Hnrnpa2b1, Hnrnph1, Hnrnph3, Hnrnpu, Hoxb9, Hoxd3, Hoxd4, Hpca, Hpcal4 (PMID 32156529)
- Hrk, Hs3st2, Hs3st4, Htr2c, Hypk, Ica1l, Iffo1, Ifitm5, Igf2bp3, Igfbpl1, Igsf11, Ikzf2, Il2ra, Il36g, Il4, Impg2, Ina, Ing4, Ino80d, Inpp5j, Ints6l, Iqsec3, Irag2, Islr2, Itga10, Itgax, Itgb1bp2, Itih2, Jakmip2, Jakmip3, Jmjd7, Jph3, Jpx, Kcnc3, Kcnh7, Kcnip4, Kcnj3, Kcnj4, Kcnj9, Kcnq2, Kcnq3, Kcns2, Kcnt1, Kcnv1, Kctd18, Kdm5d, Kdm7a, Khdrbs2, Kif1a, Kif21b, Kif22, Kif5a, Kif5c, Kin, Kirrel3, Kit, Klf17, Klhl14, Klhl31, Kmt2a, Kmt2d, Kmt5c, Krabd3, Krt222, Lama1, Lancl3, Lcat, Lclat1, Leng8, Letm2, Lgmn, Lhfpl4, Lingo1, Lingo2, Lipg, Lmbr1l, Lmntd2, Lmo3, Lmtk3, Lonrf2, Loxhd1, Lpcat2, Lrfn5, Lrp1b, Lrrc30, Lrrc45, Lrrc4b, Lrrc4c, Lrrc9, Lrrtm2, Lrtm2, Lsamp, Luc7l, Luc7l2, Ly9, Mafg, Magel2, Mamdc2, Mamdc4, Maneal, Maob, Map2, Map6d1, Map7d2, Map9, Mapk1ip1, Mapk8ip2, Mapk8ip3, Mapkapk5, Mapt, Mark1, Mas1, Masp1, Masp2, Mast1, Matcap1, Mdga1, Mdm4, Mdn1, Med23, Med7, Megf11, Mettl21c, Mettl25b, Mexis, Mfsd2b, Mgat5b, Mir100hg, Mir103-2, Mir143, Mir145a, Mir186, Mir1898, Mir1929, Mir1943, Mir196a-1, Mir3058, Mir3060, Mir466i, Mir503, Mir5119, Mir5125, Mir6387, Mir6993, Mir7027, Mir9-3hg, Mlc1, Mllt11, Mmp12, Mms19 (PMID 32156529)
- Mphosph9, Mpp3, Mpped1, Mro, Mroh7, Mrps18b, Msantd1, Mss51, Mtcl3, Mtcp1, Mthfd2, Mtmr7, Mtx3, Mug1, Mug2, Myh11, Myh6, Mylk4, Myo16, Myo19, Myo5c, Myom1, Myom2, Mysm1, Myt1, Myt1l, Mzf1, Naa10, Nalf1, Napb, Nav3, Ncam2, Ncan, Ndrg4, Ndufb2, Neb, Nebl, Necab2, Nefl, Nefm, Neto2, Neurod1, Neurod2, Neurod6, Nfasc, Nfat5, Nfx1, Niban3, Ninj2, Nipal1, Nktr, Nlrp10, Nmt2, Nol4, Npas4, Npc1l1, Npff, Nprl3, Npy, Nrbp2, Nrcam, Nrg3, Nrg4, Nrip1, Nrip3, Nrxn1, Nrxn3, Nscme3l, Nsg2, Nsun7, Nt5dc3, Ntm, Ntrk3, Ntsr1, Nup210l, Nwd2, Nxph1, Nyx, Oas1h, Ocrl, Odf2l, Ogt, Olfm3, Olig1, Omg, Omt2a, Omt2b, Opcml, Optn, Or4a77, Or51ab3, Or51e1, Or6c69b, Or8b53, Or8d1b, Osbp2, Otof, P2ry1, Pak3, Pak5, Pank1, Pantr1, Papss2, Paqr9, Paxbp1, Pcdh10, Pcdh11x, Pcdh9, Pcdhb10, Pcdhgc5, Pclo, Pcsk1n, Pcsk2, Pcsk4, Pcyt1b, Per3, Perm1, Pex5l, Pfkfb2, Phactr3, Phf11c, Phf21b, Phf24, Phka1, Phkg2, Phyhipl, Pigb, Pitpnm2os2, Pkd1l3, Pla2g1b, Pla2g3, Pla2g4b, Plagl1, Plch2, Plcxd2, Plekhn1, Pln, Plppr1, Plppr2, Plppr3, Plppr5, Plxna3, Pnisr, Pnldc1, Pnma3, Pnn, Pole, Pomt1, Porcn, Pou3f3 (PMID 32156529)
- Pou3f4, Ppfia2, Ppm1e, Ppox, Ppp1r9a, Ppp4r1l-ps, Ppp4r4, Pramel23, Pramel26, Pramel27, Prdm16, Prdm9, Prex2, Prkab2, Prkcg, Prlr, Prmt8, Prorp, Proser3, Prpf38b, Prpf39, Prpf40b, Prpf4b, Prrt2, Prss35, Prss53, Psd2, Ptges3l, Ptprn2, Ptprt, Rab2b, Rab36, Rab3c, Rab4b, Rad52, Rad54b, Rad9b, Ralyl, Ranbp17, Rangrf, Rapgef4, Rasgef1a, Rasgrf1, Rasgrp4, Rasl10b, Rassf6, Rbfox1, Rbm12b1, Rbm25, Rbm33, Rbm44, Rbm5, Rdh5, Rec114, Rergl, Rexo5, Rgs11, Rgs17, Rgs22, Rgs8, Rhbdl1, Ric3, Rictor, Rimbp2, Rimoc1, Rims1, Rims2, Rlbp1, Rnf207, Rnf8, Rnft2, Rph3a, Rskr, Rtel1, Rufy3, Rusc1, Rwdd2a, Ryr3, S100a2, S100a3, Safb2, Sag, Satb2, Scai, Scg2, Scg3, Scgb3a1, Scn1a, Scn2a, Scn8a, Scrt1, Sec16b, Sec31b, Sema4g, Septin3, Serac1, Serhl, Serpina3c, Serpina6, Serpine3, Sertm1, Sfi1, Sfxn2, Sgip1, Sh2d4b, Sh3gl2, Shank1, Shbg, Shfl, Shisa7, Shisa9, Shmt1, Silc1, Sirt4, Slc10a1, Slc17a6, Slc18a2, Slc20a1, Slc22a17, Slc24a2, Slc25a18, Slc25a27, Slc25a35, Slc25a36, Slc25a37, Slc25a42, Slc26a11, Slc2a13, Slc2a4rg-ps, Slc30a10, Slc32a1, Slc35d1, Slc35e2, Slc36a1, Slc36a1os, Slc37a2, Slc38a3, Slc38a5, Slc38a6, Slc38a9, Slc39a2, Slc46a3, Slc47a1, Slc47a2, Slc4a10, Slc5a4a, Slc6a1, Slc6a11, Slc6a7, Slc7a14 (PMID 32156529)
- Slc7a2, Slc7a3, Slc8a3, Slc9a5, Slco1c1, Slfn14, Slitrk1, Slitrk3, Slitrk5, Sltm, Smg1, Snap25, Snap91, Snapc3, Snapc4, Sncb, Sned1, Snora17, Snora47, Snord73b, Snrnp70, Snx32, Son, Sorbs2os, Sox1, Sox10, Sox11, Spaca6, Spata1, Speer4a1, Sphkap, Spock1, Spp1, Spred3, Sptbn2, Sptbn4, Srcin1, Srek1, Srrm2, Srrm3, Srsf11, Srsf5, Sspo, Sst, Sstr2, St6gal2, St6galnac5, St8sia3, Stac3, Stag3, Stard9, Stk32a, Stmn2, Stmn4, Strbp, Stx16, Stx1a, Stx1b, Stxbp5, Stxbp5l, Sugp2, Sult4a1, Supt20, Surf2, Svop, Sybu, Sycp1, Sycp2l, Syn1, Syndig1l, Syngr3, Syp, Syt1, Syt2, Syt4, Syt5, Syt6, Sytl4, Tada2a, Tafa2, Tagln3, Tbc1d21, Tbc1d30, Tbc1d31, Tbx6, Tcaf1, Tcerg1l, Tchhl1, Tcl1, Tcl1b1, Tcl1b2, Tcl1b3, Tdrd5, Tecta, Tenm1, Tet2, Tgfb1i1, Tgfbr3l, Tgm4, Thoc2l, Tia1, Tial1, Timm10b, Tktl1, Tle2, Tm6sf2, Tmc4, Tmem116, Tmem121b, Tmem130, Tmem140, Tmem144, Tmem145, Tmem178b, Tmem191, Tmem198, Tmem229a, Tmem245, Tmem253, Tmem39a, Tmem71, Tmem72, Tmem82, Tmem86b, Tmem91, Tmod2, Tmod4, Tmprss13, Tnfrsf25, Tnk2os, Tnr, Tpcn2, Tpp1, Trank1, Trim39, Trim46, Trim60, Trim67, Trim68, Trim75, Trim9, Trmt13, Trmu, Tro, Tsacc, Tsbp1, Tspyl2, Tssk4, Tstd1, Tsx, Ttc14 (PMID 32156529)
- Ttc41, Ttll3, Ttll4, Ttn, Ttr, Ttyh1, Tub, Tuba8, Tubb2b, Tubb4a, Txlng, Ube2q2l, Ube2ql1, Ube3d, Ubn2, Uckl1os, Ugt1a6a, Ugt1a6b, Ulk3, Unc13a, Unc5c, Unc5d, Unc79, Unc80, Upf3b, Usp29, Usp40, Usp48, Usp50, Uty, Vamp1, Vamp2, Vcam1, Vgf, Vip, Vmn2r10, Vmn2r12, Vmn2r13, Vmn2r87, Vmn2r89, Vps37a, Vsig2, Vsnl1, Vstm2a, Vwa5b2, Vwc2l, Wdr41, Wfdc6b, Wfikkn1, Xaf1, Xk, Xkr6, Xndc1, Xrcc3, Ythdc1, Zbed6, Zbtb37, Zbtb8b, Zc3h11a, Zc3h7a, Zcchc12, Zcchc4, Zcchc7, Zfc3h1, Zfp326, Zfp329, Zfp385b, Zfp445, Zfp446, Zfp488, Zfp641, Zfp661, Zfp692, Zfp783, Zfp811, Zfp872, Zfp950, Zfp966, Zfp979, Zg16, Zgrf1, Zic2, Zim1, Zkscan2, Zkscan3, Zkscan7, Zmym1, Zmym6, Zmynd15, Zranb3, Zscan26, Zwilch (PMID 32156529)
- Aadat, Aars1, Aasdhppt, Aatf, Abce1, Abcf1, Abhd14b, Abracl, Acadl, Acat1, Acbd5, Acot13, Acsl3, Actg1, Actn4, Acy3, Adam10, Adh1, Airn, Akap7, Akap9, Akr1c12, Akr1c13, Alas1, Aldh6a1, Aldh8a1, Alpl, Alyref, Alyref2, Amdhd1, Amy1, Anapc10, Angptl3, Angptl8, Ankhd1, Ankmy2, Ankrd40, Anks4b, Anp32a, Anp32b, Anp32e, Anpep, Anxa7, Ap1ar, Ap3b1, Ap3s1, Apc, Apex1, Apip, Apoa2, Apoc1, Apoe, Appl1, Arcn1, Arf6, Arhgdib, Arid4a, Arih2, Arl13b, Arl5a, Armc10, Armcx5, Arpc2, Arpp19, Arsb, Ascc3, Atad2b, Atf7ip, Atg3, Atn1, Atp5if1, Atp5mk, Atp6v0c-ps2, Atp6v1d, Atrn, Atrx, Atxn2, Auh, Axin2, B2m, Bag1, Bak1, Bbs4, Bbs7, Bcas2, Bcl3, Bcl7b, Bco1, Bcor, Bdp1, Blm, Bltp3b, Bmi1, Bmp10, Bmp5, Bmpr2, Bms1, Bnip3, Bod1l, Bola3, Bptf, Brd2, Brd4, Brd7, Brd8, Brd9, Brix1, Brms1, Btbd1, Btbd8, Btf3, Btf3l4, Bud13, C1galt1, C1qbp, C1ql3, C3, Cacybp, Calcoco1, Cald1, Calm3, Caml, Camsap2, Cap1, Capn7, Capns1, Capzb, Casc3, Cbll1, Cbx1, Cbx4, Ccar1, Vma22, Ccdc122, Ccdc124, Ccdc125, Ccdc127, Ccdc137, Ccdc174, Ccdc186, Ccdc47, Ccdc59, Ccdc66, Ccdc82, Ccdc90b, Ccdc91, Ccnt1, Ccny, Cd2ap, Cd59a (PMID 33221593)
- Cdc37, Cdh2, Cdk11b, Cdk12, Cdk6, Cdkn1b, Cenpc1, Cenpv, Cep162, Cep170, Cep295, Cep57, Cep83, Cfap20, Cfap97, Cfdp1, Cgn, Cgnl1, Cgref1, Champ1, Chchd3, Chd1, Chd2, Chd3, Chm, Chmp2a, Chmp3, Cibar1, Cirbp, Ciz1, Clcn4, Cldn2, Cldn3, Clk1, Cln5, Clta, Cltb, Cmpk1, Cnn3, Cnot2, Cnot9, Cog3, Cops4, Copz2, Coro1c, Cox20, Cox6c, Cox7a2l, Cpn1, Cpox, Cpped1, Cpsf6, Cradd, Creg1, Crip2, Crls1, Csnk1a1, Csnk1g3, Csnk2b, Ctcf, Ctnna1, Ctr9, Ctsh, Ctsz, Cttn, Cul3, Cwc15, Cwc27, Cwf19l2, Cyb5a, Cyp2a12, Cyp2a4, Cyp2c23, Cyp2c50, Cyp2d26, Cyp2e1, Cyp2j5, Cyp2j9, Cyp4a31, Cyp4a32, Cyp4v3, D16Ertd472e, D2hgdh, Daam1, Dad1, Dazap1, Dbr1, Dcaf6, Dcaf8, Dclre1a, Dctn1, Ddah1, Ddrgk1, Ddx1, Ddx10, Ddx27, Ddx3x, Ddx42, Ddx46, Ddx50, Dek, Denr, Dhdh, Dhrs4, Dhx36, Dhx38, Diaph2, Dis3, Dixdc1, Dkc1, Dld, Dmtf1, Dnajb9, Dnajc1, Dnajc15, Dnajc2, Dnajc21, Dnajc4, Dnajc8, Dnttip2, Dock1, Dpys, Drap1, Dsg2, Dusp10, Dync1i2, Dynlrb1, Dynlt3, Eapp, Ebag9, Eea1, Eed, Efhd2, Ehhadh, Eid1, Eif1ad15, Eif2a, Eif2ak1, Eif2s3x, Eif3a, Eif3h, Eif3l, Eif4b, Eif4e2, Eif4g2, Eif4g3, Eif5b, Elac1, Elk4, Eloa (PMID 33221593)
- Emd, Eml4, Emsy, Enox2, Epb41l2, Epb41l4b, Epc1, Epc2, Epn1, Eps8l2, Erg28, Erlec1, Erp44, Esf1, Exoc6, Exosc1, Exosc10, Ezr, F11, F13b, Fads2, Faim, Siral2, Fam120a, Fam120aos, Fam193a, Fam204a, Fam20b, Fam241a, Fam32a, Fam50a, Sack1f, Fbf1, Fbp2, Fbxo11, Fech, Fem1c, Fer, Fhip2a, Fig4, Fip1l1, Fkbp1a, Fkbp2, Flot1, Frg1, Fuca2, Fxyd1, Fxyd5, Fzd6, Fzd7, Gabarapl1, Gabpa, Gabpb1, Gas5, Drc4, Gatad1, Gatad2b, Gatc, Gcc2, Gfm1, Gins4, Gkap1, Glrx2, Glul, Gnat1, Gnl2, Gnpnat1, Golga4, Golgb1, Gorasp2, Gpalpp1, Gpatch4, Gpbp1l1, Gpd1, Gpi1, Gpn3, Gps2, Gpsm2, Grb14, Gripap1, Gse1, Gstp3, Qtman, Gtf2f1, Gtf3c6, Guf1, Gxylt1, Gypc, H4c14, Hamp, Has3, Hbb-bt, Hcfc1r1, Hdac2, Hdgf, Hdgfl2, Hdlbp, Hhex, Hif1a, Hip1r, Hipk2, Hmgb2, Hmgb3, Hmgn2, Hmgn5, Hnrnpa1l2-ps2, Hnrnpab, Hnrnpc, Hnrnpd, Hnrnpdl, Hnrnpf, Hnrnph2, Hnrnpm, Hnrnpr, Hnrnpul1, Hnrnpul2, Hoga1, Hopx, Hrg, Hsd17b13, Hsd17b2, Hsd17b4, Hsdl2, Hsp90ab1, Hsp90b1, Hspa4, Hspa9, Hspb6, Huwe1, Id4, Ide, Idh3b, Ifi204, Ifitm2, Ifnar2, Ift25, Ift52, Ik, Ikzf5, Ildr2, Imp4, Impa2, Ing2, Ing5, Ino80c, Ints13, Ints4, Isca2, Itgb1, Itm2b (PMID 33221593)

Compound: bisphenol A (MeSH C006780)
